Levels of regulation of NKG2DL expression
Natural killer group 2D receptor and its ligands in cancer immune escape. Shixin Duan, et al. Mol Cancer. 2019;18:29. PMC6391774, Fig. 4

Levels of regulation of NKG2DL expression. Transcriptional level: 1) The transcription factors p53, E2F-1, HSF-1, and NF-κB promote the transcription of NKG2DL genes; 2) After acting on tumor cell membrane surface receptors, growth factors promote NKG2DL gene transcription through the PI3K/AKT pathway; 3) Expression of 2-HG due to IDH gene mutation can inhibit the transcription of the NKG2DL gene. Translational level: miRNA binding to NKG2DL mRNA affects its stability and decreases NKG2DL expression. Post-translational level: 1) ADAM and MMP hydrolyze the intracellular part of NKG2DL such that NKG2DL is secreted and the expression level is reduced; 2) The secretion of exosomes with NKG2DL can reduce the expression levels of NKG2DL and NKG2D receptor

Text mining of the figure suggests these Homo sapiens genes: EGF, TNF, MTOR, HSF1, SP1
